EC 2.3.1.270: lyso-ornithine lipid O-acyltransferase (BRENDA)
Synonyms: olsA
MetaCyc pathways: ornithine lipid biosynthesis

Protein:
- Sinorhizobium meliloti, Pseudomonas aeruginosa, Rhodobacter capsulatus, Rhodobacter capsulatus MT1131 [Gao 2004, Lewenza 2011, Aygun-Sunar 2007]
- olsA (Q9KIH9); Sinorhizobium meliloti [Weissenmayer 2002]

Natural substrates and products:
- a lyso-ornithine lipid + an acyl-[acyl-carrier protein] -> an ornithine lipid + a holo-[acyl-carrier protein]; Sinorhizobium meliloti, Pseudomonas aeruginosa, Rhodobacter capsulatus, Rhodobacter capsulatus MT1131 [Gao 2004, Lewenza 2011, Aygun-Sunar 2007, Weissenmayer 2002]

Substrates and products:
- lyso-ornithine lipid + palmitoyl-[acyl-carrier protein] -> ?; Sinorhizobium meliloti [Weissenmayer 2002]

Function:
- metabolism (the O-acyltransferase is involved in ornithine lipid biosynthesis); Sinorhizobium meliloti [Weissenmayer 2002]
- metabolism (the ornitihine lipid synthesis-specific enzyme also acts as an alternative lysophosphatidic acid (1-acyl-sn-glycerol-3-phosphate) acyltransferase that is specific for ornithine lipid synthesis); Rhodobacter capsulatus [Aygun-Sunar 2007]
- physiological function (the enzyme mediates the synthesis of an ornithine lipid in Pseudomonas aeruginosa during growth under phosphate-limiting conditions, but is not involved in antimicrobial peptide susceptibility); Pseudomonas aeruginosa [Lewenza 2011]

Expression:
- up-regulated (enzyme expression is induced under phosphatelimiting conditions); Pseudomonas aeruginosa [Lewenza 2011]

Variants:
- G11D (inactive); Sinorhizobium meliloti [Weissenmayer 2002]

Cloning:
- expressed in Escherichia coli BL21(DE3) cells; Sinorhizobium meliloti [Weissenmayer 2002]
- expressed in Escherichia coli strain SM2-1; Rhodobacter capsulatus [Aygun-Sunar 2007]

Names used:
- olsA; Sinorhizobium meliloti, Pseudomonas aeruginosa, Rhodobacter capsulatus [Gao 2004, Lewenza 2011, Aygun-Sunar 2007, Weissenmayer 2002]

References:
[Gao 2004] Gao, J.L.; Weissenmayer, B.; Taylor, A.M.; Thomas-Oates, J.; Lopez-Lara, I.M.; Geiger, O. Identification of a gene required for the formation of lyso-ornithine lipid, an intermediate in the biosynthesis of ornithine-containing lipids (2004), Mol. Microbiol., 53, 1757-1770 .
[Lewenza 2011] Lewenza, S.; Falsafi, R.; Bains, M.; Rohs, P.; Stupak, J.; Sprott, G.; Hancock, R. The olsA gene mediates the synthesis of an ornithine lipid in Pseudomonas aeruginosa during growth under phosphate-limiting conditions, but is not involved in antimicrobial peptide susceptibility (2011), FEMS Microbiol. Lett., 320, 95-102 .
[Aygun-Sunar 2007] Aygun-Sunar, S.; Bilaloglu, R.; Goldfine, H.; Daldal, F. Rhodobacter capsulatus OlsA is a bifunctional enzyme active in both ornithine lipid and phosphatidic acid biosynthesis (2007), J. Bacteriol., 189, 8564-8574 .
[Weissenmayer 2002] Weissenmayer, B.; Gao, J.; Lopez-Lara, I.; Geiger, O. Identification of a gene required for the biosynthesis of ornithine-derived lipids (2002), Mol. Microbiol., 45, 721-733 .